N(7)-methylguanine-tRNA biosynthesis in Magnetococcus marinus (strain ATCC BAA-1437 / JCM 17883 / MC-1)

Class: tRNA modification

Member: tRNA (guanine-N(7)-)-methyltransferase, gene trmB (Mmc1_0405), UniProt A0L4N8, EC 2.1.1.33
  guanosine(46) in tRNA + S-adenosyl-L-methionine = N(7)-methylguanosine(46) in tRNA + S-adenosyl-L-homocysteine [RHEA:42708]
  Evidence for the pathway: by sequence model
